Organism: Homo sapiens
Source: HGNC, mainclass

Members (8):
1. CALM1, CALM2, CALM3, PHKA1, PHKA2, PHKB, PHKG1, PHKG2

Category: Phosphorylase kinase subunits